MNXR185917: lithocholate 6beta-hydroxylase

Reaction: 6beta-hydroxylithocholate (MNXM4420) + Flavin (MNXM729101) + H2O (WATER) = Reduced flavin (MNXM728242) + O2 (MNXM735438) + lithocholate (MNXM741060)
Not balanced or not checked.
Compounds:
- 6beta-hydroxylithocholate (MNXM4420; chebi:58876), C24H39O4, charge -1, SMILES C[C@H](CCC(=O)[O-])[C@H]1CC[C@H]2[C@@H]3C[C@@H](O)[C@@H]4C[C@H](O)CC[C@]4(C)[C@H]3CC[C@]12C
- Flavin (MNXM729101; seedM:cpd11630), C12H9N4O2*, charge 0, SMILES [*]N1C2=CC(C)=C(C)C=C2N=C2C(=O)NC(=O)N=C21
- H2O (WATER; mnx:WATER), H2O, charge 0, SMILES [H]O[H]
- Reduced flavin (MNXM728242; seedM:cpd21035), C12H11N4O2*, charge 0, SMILES [*]N1C2=CC(C)=C(C)C=C2NC2C(=O)NC(=O)N=C21
- O2 (MNXM735438; chebi:15379), O2, charge 0, SMILES O=O
- lithocholate (MNXM741060; chebi:29744), C24H39O3, charge -1, SMILES C[C@H](CCC(=O)[O-])[C@H]1CC[C@H]2[C@@H]3CC[C@@H]4C[C@H](O)CC[C@]4(C)[C@H]3CC[C@]12C
EC numbers: 1.14.14.138 (lithocholate 6beta-hydroxylase)

The same reaction in each source database:
- ModelSEED rxn44751: O2 + Lithocholate + Reduced flavin = H2O + H+ + Murideoxycholic acid + Flavin
